Pathway figure: Schematic representation of metformin roles in TGFB1-induced epithelial-to-mesenchymal transition in cervical carcinoma cells
Paper: Metformin Inhibits TGF-β1-Induced Epithelial-to-Mesenchymal Transition via PKM2 Relative-mTOR/p70s6k Signaling Pathway in Cervical Carcinoma Cells. Keyan Cheng, et al. Int J Mol Sci. 2016 Dec;17(12):2000. PMC5187800, Figure 8
Automatic matches of the figure's words to Homo sapiens gene names (unchecked): CDH1, MTOR, STAT3

Caption: Schematic representation of metformin roles in TGF-β1-induced epithelial-to-mesenchymal transition in cervical carcinoma cells. EMT: Epithelial-to-Mesenchymal Transition; PKM2: Pyruvate kinase M2; P: STAT3: signal transducer and activator of transcription 3; SNAIL2: snail family transcriptional repressor 2; P: phosphorylation.
